PCB 180 (part 7 of 17)
Mus musculus, Comparative Toxicogenomics Database, MeSH C410127

- [2,4,4'-trichlorobiphenyl co-treated with 2,5,2',5'-tetrachlorobiphenyl co-treated with 2,4,5,2',5'-pentachlorobiphenyl co-treated with 2,2',3',4,4',5-hexachlorobiphenyl co-treated with 2,4,5,2',4',5'-hexachlorobiphenyl co-treated with PCB 180] results in decreased expression of GRIN2C mRNA (PMID 25510870)
- [2,4,4'-trichlorobiphenyl co-treated with 2,5,2',5'-tetrachlorobiphenyl co-treated with 2,4,5,2',5'-pentachlorobiphenyl co-treated with 2,2',3',4,4',5-hexachlorobiphenyl co-treated with 2,4,5,2',4',5'-hexachlorobiphenyl co-treated with PCB 180] results in increased expression of GRK3 mRNA (PMID 25510870)
- [2,4,4'-trichlorobiphenyl co-treated with 2,5,2',5'-tetrachlorobiphenyl co-treated with 2,4,5,2',5'-pentachlorobiphenyl co-treated with 2,2',3',4,4',5-hexachlorobiphenyl co-treated with 2,4,5,2',4',5'-hexachlorobiphenyl co-treated with PCB 180] results in decreased expression of GRM5 mRNA (PMID 25510870)
- [2,4,4'-trichlorobiphenyl co-treated with 2,5,2',5'-tetrachlorobiphenyl co-treated with 2,4,5,2',5'-pentachlorobiphenyl co-treated with 2,2',3',4,4',5-hexachlorobiphenyl co-treated with 2,4,5,2',4',5'-hexachlorobiphenyl co-treated with PCB 180] results in increased expression of GSDMA2 mRNA (PMID 25510870)
- [2,4,4'-trichlorobiphenyl co-treated with 2,5,2',5'-tetrachlorobiphenyl co-treated with 2,4,5,2',5'-pentachlorobiphenyl co-treated with 2,2',3',4,4',5-hexachlorobiphenyl co-treated with 2,4,5,2',4',5'-hexachlorobiphenyl co-treated with PCB 180] results in decreased expression of GSTA4 mRNA (PMID 25510870)
- [2,4,4'-trichlorobiphenyl co-treated with 2,5,2',5'-tetrachlorobiphenyl co-treated with 2,4,5,2',5'-pentachlorobiphenyl co-treated with 2,2',3',4,4',5-hexachlorobiphenyl co-treated with 2,4,5,2',4',5'-hexachlorobiphenyl co-treated with PCB 180] results in decreased expression of GSTT2 mRNA (PMID 25510870)
- [2,4,4'-trichlorobiphenyl co-treated with 2,5,2',5'-tetrachlorobiphenyl co-treated with 2,4,5,2',5'-pentachlorobiphenyl co-treated with 2,2',3',4,4',5-hexachlorobiphenyl co-treated with 2,4,5,2',4',5'-hexachlorobiphenyl co-treated with PCB 180] results in decreased expression of GTF2A1 mRNA (PMID 25510870)
- [2,4,4'-trichlorobiphenyl co-treated with 2,5,2',5'-tetrachlorobiphenyl co-treated with 2,4,5,2',5'-pentachlorobiphenyl co-treated with 2,2',3',4,4',5-hexachlorobiphenyl co-treated with 2,4,5,2',4',5'-hexachlorobiphenyl co-treated with PCB 180] results in increased expression of GTSE1 mRNA (PMID 25510870)
- [2,4,4'-trichlorobiphenyl co-treated with 2,5,2',5'-tetrachlorobiphenyl co-treated with 2,4,5,2',5'-pentachlorobiphenyl co-treated with 2,2',3',4,4',5-hexachlorobiphenyl co-treated with 2,4,5,2',4',5'-hexachlorobiphenyl co-treated with PCB 180] results in decreased expression of GUCA1A mRNA (PMID 25510870)
- [2,4,4'-trichlorobiphenyl co-treated with 2,5,2',5'-tetrachlorobiphenyl co-treated with 2,4,5,2',5'-pentachlorobiphenyl co-treated with 2,2',3',4,4',5-hexachlorobiphenyl co-treated with 2,4,5,2',4',5'-hexachlorobiphenyl co-treated with PCB 180] results in increased expression of GVIN1 mRNA (PMID 25510870)
- [2,4,4'-trichlorobiphenyl co-treated with 2,5,2',5'-tetrachlorobiphenyl co-treated with 2,4,5,2',5'-pentachlorobiphenyl co-treated with 2,2',3',4,4',5-hexachlorobiphenyl co-treated with 2,4,5,2',4',5'-hexachlorobiphenyl co-treated with PCB 180] results in decreased expression of H2-AA mRNA (PMID 25510870)
- [2,4,4'-trichlorobiphenyl co-treated with 2,5,2',5'-tetrachlorobiphenyl co-treated with 2,4,5,2',5'-pentachlorobiphenyl co-treated with 2,2',3',4,4',5-hexachlorobiphenyl co-treated with 2,4,5,2',4',5'-hexachlorobiphenyl co-treated with PCB 180] results in decreased expression of H2AC19 mRNA (PMID 25510870)
- [2,4,4'-trichlorobiphenyl co-treated with 2,5,2',5'-tetrachlorobiphenyl co-treated with 2,4,5,2',5'-pentachlorobiphenyl co-treated with 2,2',3',4,4',5-hexachlorobiphenyl co-treated with 2,4,5,2',4',5'-hexachlorobiphenyl co-treated with PCB 180] results in decreased expression of H2AC21 mRNA (PMID 25510870)
- [2,4,4'-trichlorobiphenyl co-treated with 2,5,2',5'-tetrachlorobiphenyl co-treated with 2,4,5,2',5'-pentachlorobiphenyl co-treated with 2,2',3',4,4',5-hexachlorobiphenyl co-treated with 2,4,5,2',4',5'-hexachlorobiphenyl co-treated with PCB 180] results in decreased expression of H2-DMB1 mRNA (PMID 25510870)
- [2,4,4'-trichlorobiphenyl co-treated with 2,5,2',5'-tetrachlorobiphenyl co-treated with 2,4,5,2',5'-pentachlorobiphenyl co-treated with 2,2',3',4,4',5-hexachlorobiphenyl co-treated with 2,4,5,2',4',5'-hexachlorobiphenyl co-treated with PCB 180] results in increased expression of H2-EB2 mRNA (PMID 25510870)
- [2,4,4'-trichlorobiphenyl co-treated with 2,5,2',5'-tetrachlorobiphenyl co-treated with 2,4,5,2',5'-pentachlorobiphenyl co-treated with 2,2',3',4,4',5-hexachlorobiphenyl co-treated with 2,4,5,2',4',5'-hexachlorobiphenyl co-treated with PCB 180] results in increased expression of H2-M5 mRNA (PMID 25510870)
- [2,4,4'-trichlorobiphenyl co-treated with 2,5,2',5'-tetrachlorobiphenyl co-treated with 2,4,5,2',5'-pentachlorobiphenyl co-treated with 2,2',3',4,4',5-hexachlorobiphenyl co-treated with 2,4,5,2',4',5'-hexachlorobiphenyl co-treated with PCB 180] results in decreased expression of H2-OB mRNA (PMID 25510870)
- [2,4,4'-trichlorobiphenyl co-treated with 2,5,2',5'-tetrachlorobiphenyl co-treated with 2,4,5,2',5'-pentachlorobiphenyl co-treated with 2,2',3',4,4',5-hexachlorobiphenyl co-treated with 2,4,5,2',4',5'-hexachlorobiphenyl co-treated with PCB 180] results in decreased expression of H2-Q10 mRNA (PMID 25510870)
- [2,4,4'-trichlorobiphenyl co-treated with 2,5,2',5'-tetrachlorobiphenyl co-treated with 2,4,5,2',5'-pentachlorobiphenyl co-treated with 2,2',3',4,4',5-hexachlorobiphenyl co-treated with 2,4,5,2',4',5'-hexachlorobiphenyl co-treated with PCB 180] results in increased expression of H3C1 mRNA (PMID 25510870)
- [2,4,4'-trichlorobiphenyl co-treated with 2,5,2',5'-tetrachlorobiphenyl co-treated with 2,4,5,2',5'-pentachlorobiphenyl co-treated with 2,2',3',4,4',5-hexachlorobiphenyl co-treated with 2,4,5,2',4',5'-hexachlorobiphenyl co-treated with PCB 180] results in decreased expression of H4C9 mRNA (PMID 25510870)
- [2,4,4'-trichlorobiphenyl co-treated with 2,5,2',5'-tetrachlorobiphenyl co-treated with 2,4,5,2',5'-pentachlorobiphenyl co-treated with 2,2',3',4,4',5-hexachlorobiphenyl co-treated with 2,4,5,2',4',5'-hexachlorobiphenyl co-treated with PCB 180] results in increased expression of HAS2 mRNA (PMID 25510870)
- [2,4,4'-trichlorobiphenyl co-treated with 2,5,2',5'-tetrachlorobiphenyl co-treated with 2,4,5,2',5'-pentachlorobiphenyl co-treated with 2,2',3',4,4',5-hexachlorobiphenyl co-treated with 2,4,5,2',4',5'-hexachlorobiphenyl co-treated with PCB 180] results in increased expression of HASPIN mRNA (PMID 25510870)
- [2,4,4'-trichlorobiphenyl co-treated with 2,5,2',5'-tetrachlorobiphenyl co-treated with 2,4,5,2',5'-pentachlorobiphenyl co-treated with 2,2',3',4,4',5-hexachlorobiphenyl co-treated with 2,4,5,2',4',5'-hexachlorobiphenyl co-treated with PCB 180] results in increased expression of HCFC1 mRNA (PMID 25510870)
- [2,4,4'-trichlorobiphenyl co-treated with 2,5,2',5'-tetrachlorobiphenyl co-treated with 2,4,5,2',5'-pentachlorobiphenyl co-treated with 2,2',3',4,4',5-hexachlorobiphenyl co-treated with 2,4,5,2',4',5'-hexachlorobiphenyl co-treated with PCB 180] results in increased expression of HCN3 mRNA (PMID 25510870)
- [2,4,4'-trichlorobiphenyl co-treated with 2,5,2',5'-tetrachlorobiphenyl co-treated with 2,4,5,2',5'-pentachlorobiphenyl co-treated with 2,2',3',4,4',5-hexachlorobiphenyl co-treated with 2,4,5,2',4',5'-hexachlorobiphenyl co-treated with PCB 180] results in decreased expression of HCRTR1 mRNA (PMID 25510870)
- [2,4,4'-trichlorobiphenyl co-treated with 2,5,2',5'-tetrachlorobiphenyl co-treated with 2,4,5,2',5'-pentachlorobiphenyl co-treated with 2,2',3',4,4',5-hexachlorobiphenyl co-treated with 2,4,5,2',4',5'-hexachlorobiphenyl co-treated with PCB 180] results in decreased expression of HDHD2 mRNA (PMID 25510870)
- [2,4,4'-trichlorobiphenyl co-treated with 2,5,2',5'-tetrachlorobiphenyl co-treated with 2,4,5,2',5'-pentachlorobiphenyl co-treated with 2,2',3',4,4',5-hexachlorobiphenyl co-treated with 2,4,5,2',4',5'-hexachlorobiphenyl co-treated with PCB 180] results in decreased expression of HDHD3 mRNA (PMID 25510870)
- [2,4,4'-trichlorobiphenyl co-treated with 2,5,2',5'-tetrachlorobiphenyl co-treated with 2,4,5,2',5'-pentachlorobiphenyl co-treated with 2,2',3',4,4',5-hexachlorobiphenyl co-treated with 2,4,5,2',4',5'-hexachlorobiphenyl co-treated with PCB 180] results in increased expression of HELZ2 mRNA (PMID 25510870)
- [2,4,4'-trichlorobiphenyl co-treated with 2,5,2',5'-tetrachlorobiphenyl co-treated with 2,4,5,2',5'-pentachlorobiphenyl co-treated with 2,2',3',4,4',5-hexachlorobiphenyl co-treated with 2,4,5,2',4',5'-hexachlorobiphenyl co-treated with PCB 180] results in decreased expression of HES3 mRNA (PMID 25510870)
- [2,4,4'-trichlorobiphenyl co-treated with 2,5,2',5'-tetrachlorobiphenyl co-treated with 2,4,5,2',5'-pentachlorobiphenyl co-treated with 2,2',3',4,4',5-hexachlorobiphenyl co-treated with 2,4,5,2',4',5'-hexachlorobiphenyl co-treated with PCB 180] results in decreased expression of HINT2 mRNA (PMID 25510870)
- [2,4,4'-trichlorobiphenyl co-treated with 2,5,2',5'-tetrachlorobiphenyl co-treated with 2,4,5,2',5'-pentachlorobiphenyl co-treated with 2,2',3',4,4',5-hexachlorobiphenyl co-treated with 2,4,5,2',4',5'-hexachlorobiphenyl co-treated with PCB 180] results in increased expression of HIRIP3 mRNA (PMID 25510870)
- [2,4,4'-trichlorobiphenyl co-treated with 2,5,2',5'-tetrachlorobiphenyl co-treated with 2,4,5,2',5'-pentachlorobiphenyl co-treated with 2,2',3',4,4',5-hexachlorobiphenyl co-treated with 2,4,5,2',4',5'-hexachlorobiphenyl co-treated with PCB 180] results in increased expression of HIVEP1 mRNA (PMID 25510870)
- [2,4,4'-trichlorobiphenyl co-treated with 2,5,2',5'-tetrachlorobiphenyl co-treated with 2,4,5,2',5'-pentachlorobiphenyl co-treated with 2,2',3',4,4',5-hexachlorobiphenyl co-treated with 2,4,5,2',4',5'-hexachlorobiphenyl co-treated with PCB 180] results in increased expression of HJURP mRNA (PMID 25510870)
- [2,4,4'-trichlorobiphenyl co-treated with 2,5,2',5'-tetrachlorobiphenyl co-treated with 2,4,5,2',5'-pentachlorobiphenyl co-treated with 2,2',3',4,4',5-hexachlorobiphenyl co-treated with 2,4,5,2',4',5'-hexachlorobiphenyl co-treated with PCB 180] results in decreased expression of HJV mRNA (PMID 25510870)
- [2,4,4'-trichlorobiphenyl co-treated with 2,5,2',5'-tetrachlorobiphenyl co-treated with 2,4,5,2',5'-pentachlorobiphenyl co-treated with 2,2',3',4,4',5-hexachlorobiphenyl co-treated with 2,4,5,2',4',5'-hexachlorobiphenyl co-treated with PCB 180] results in decreased expression of HMGA1 mRNA (PMID 25510870)
- [2,4,4'-trichlorobiphenyl co-treated with 2,5,2',5'-tetrachlorobiphenyl co-treated with 2,4,5,2',5'-pentachlorobiphenyl co-treated with 2,2',3',4,4',5-hexachlorobiphenyl co-treated with 2,4,5,2',4',5'-hexachlorobiphenyl co-treated with PCB 180] results in increased expression of HMGB2 mRNA (PMID 25510870)
- [2,4,4'-trichlorobiphenyl co-treated with 2,5,2',5'-tetrachlorobiphenyl co-treated with 2,4,5,2',5'-pentachlorobiphenyl co-treated with 2,2',3',4,4',5-hexachlorobiphenyl co-treated with 2,4,5,2',4',5'-hexachlorobiphenyl co-treated with PCB 180] results in increased expression of HMGB3 mRNA (PMID 25510870)
- [2,4,4'-trichlorobiphenyl co-treated with 2,5,2',5'-tetrachlorobiphenyl co-treated with 2,4,5,2',5'-pentachlorobiphenyl co-treated with 2,2',3',4,4',5-hexachlorobiphenyl co-treated with 2,4,5,2',4',5'-hexachlorobiphenyl co-treated with PCB 180] results in increased expression of HMMR mRNA (PMID 25510870)
- [2,4,4'-trichlorobiphenyl co-treated with 2,5,2',5'-tetrachlorobiphenyl co-treated with 2,4,5,2',5'-pentachlorobiphenyl co-treated with 2,2',3',4,4',5-hexachlorobiphenyl co-treated with 2,4,5,2',4',5'-hexachlorobiphenyl co-treated with PCB 180] results in decreased expression of HNF1A mRNA (PMID 25510870)
- [2,4,4'-trichlorobiphenyl co-treated with 2,5,2',5'-tetrachlorobiphenyl co-treated with 2,4,5,2',5'-pentachlorobiphenyl co-treated with 2,2',3',4,4',5-hexachlorobiphenyl co-treated with 2,4,5,2',4',5'-hexachlorobiphenyl co-treated with PCB 180] results in decreased expression of HNF4G mRNA (PMID 25510870)
- [2,4,4'-trichlorobiphenyl co-treated with 2,5,2',5'-tetrachlorobiphenyl co-treated with 2,4,5,2',5'-pentachlorobiphenyl co-treated with 2,2',3',4,4',5-hexachlorobiphenyl co-treated with 2,4,5,2',4',5'-hexachlorobiphenyl co-treated with PCB 180] results in increased expression of HNRNPDL mRNA (PMID 25510870)
- [2,4,4'-trichlorobiphenyl co-treated with 2,5,2',5'-tetrachlorobiphenyl co-treated with 2,4,5,2',5'-pentachlorobiphenyl co-treated with 2,2',3',4,4',5-hexachlorobiphenyl co-treated with 2,4,5,2',4',5'-hexachlorobiphenyl co-treated with PCB 180] results in decreased expression of HOXA11OS mRNA (PMID 25510870)
- [2,4,4'-trichlorobiphenyl co-treated with 2,5,2',5'-tetrachlorobiphenyl co-treated with 2,4,5,2',5'-pentachlorobiphenyl co-treated with 2,2',3',4,4',5-hexachlorobiphenyl co-treated with 2,4,5,2',4',5'-hexachlorobiphenyl co-treated with PCB 180] results in decreased expression of HOXD1 mRNA (PMID 25510870)
- [2,4,4'-trichlorobiphenyl co-treated with 2,5,2',5'-tetrachlorobiphenyl co-treated with 2,4,5,2',5'-pentachlorobiphenyl co-treated with 2,2',3',4,4',5-hexachlorobiphenyl co-treated with 2,4,5,2',4',5'-hexachlorobiphenyl co-treated with PCB 180] results in decreased expression of HPCAL4 mRNA (PMID 25510870)
- [2,4,4'-trichlorobiphenyl co-treated with 2,5,2',5'-tetrachlorobiphenyl co-treated with 2,4,5,2',5'-pentachlorobiphenyl co-treated with 2,2',3',4,4',5-hexachlorobiphenyl co-treated with 2,4,5,2',4',5'-hexachlorobiphenyl co-treated with PCB 180] results in decreased expression of HRH3 mRNA (PMID 25510870)
- [2,4,4'-trichlorobiphenyl co-treated with 2,5,2',5'-tetrachlorobiphenyl co-treated with 2,4,5,2',5'-pentachlorobiphenyl co-treated with 2,2',3',4,4',5-hexachlorobiphenyl co-treated with 2,4,5,2',4',5'-hexachlorobiphenyl co-treated with PCB 180] results in decreased expression of HS3ST1 mRNA (PMID 25510870)
- [2,4,4'-trichlorobiphenyl co-treated with 2,5,2',5'-tetrachlorobiphenyl co-treated with 2,4,5,2',5'-pentachlorobiphenyl co-treated with 2,2',3',4,4',5-hexachlorobiphenyl co-treated with 2,4,5,2',4',5'-hexachlorobiphenyl co-treated with PCB 180] results in decreased expression of HS3ST2 mRNA (PMID 25510870)
- [2,4,4'-trichlorobiphenyl co-treated with 2,5,2',5'-tetrachlorobiphenyl co-treated with 2,4,5,2',5'-pentachlorobiphenyl co-treated with 2,2',3',4,4',5-hexachlorobiphenyl co-treated with 2,4,5,2',4',5'-hexachlorobiphenyl co-treated with PCB 180] results in increased expression of HSD11B2 mRNA (PMID 25510870)
- [2,4,4'-trichlorobiphenyl co-treated with 2,5,2',5'-tetrachlorobiphenyl co-treated with 2,4,5,2',5'-pentachlorobiphenyl co-treated with 2,2',3',4,4',5-hexachlorobiphenyl co-treated with 2,4,5,2',4',5'-hexachlorobiphenyl co-treated with PCB 180] results in decreased expression of HSF3 mRNA (PMID 25510870)
- [2,4,4'-trichlorobiphenyl co-treated with 2,5,2',5'-tetrachlorobiphenyl co-treated with 2,4,5,2',5'-pentachlorobiphenyl co-treated with 2,2',3',4,4',5-hexachlorobiphenyl co-treated with 2,4,5,2',4',5'-hexachlorobiphenyl co-treated with PCB 180] results in decreased expression of HTR1B mRNA (PMID 25510870)
- [2,4,4'-trichlorobiphenyl co-treated with 2,5,2',5'-tetrachlorobiphenyl co-treated with 2,4,5,2',5'-pentachlorobiphenyl co-treated with 2,2',3',4,4',5-hexachlorobiphenyl co-treated with 2,4,5,2',4',5'-hexachlorobiphenyl co-treated with PCB 180] results in decreased expression of HTR2C mRNA (PMID 25510870)
- [2,4,4'-trichlorobiphenyl co-treated with 2,5,2',5'-tetrachlorobiphenyl co-treated with 2,4,5,2',5'-pentachlorobiphenyl co-treated with 2,2',3',4,4',5-hexachlorobiphenyl co-treated with 2,4,5,2',4',5'-hexachlorobiphenyl co-treated with PCB 180] results in decreased expression of HTR4 mRNA (PMID 25510870)
- [2,4,4'-trichlorobiphenyl co-treated with 2,5,2',5'-tetrachlorobiphenyl co-treated with 2,4,5,2',5'-pentachlorobiphenyl co-treated with 2,2',3',4,4',5-hexachlorobiphenyl co-treated with 2,4,5,2',4',5'-hexachlorobiphenyl co-treated with PCB 180] results in increased expression of HUNK mRNA (PMID 25510870)
- [2,4,4'-trichlorobiphenyl co-treated with 2,5,2',5'-tetrachlorobiphenyl co-treated with 2,4,5,2',5'-pentachlorobiphenyl co-treated with 2,2',3',4,4',5-hexachlorobiphenyl co-treated with 2,4,5,2',4',5'-hexachlorobiphenyl co-treated with PCB 180] results in decreased expression of IAPP mRNA (PMID 25510870)
- [2,4,4'-trichlorobiphenyl co-treated with 2,5,2',5'-tetrachlorobiphenyl co-treated with 2,4,5,2',5'-pentachlorobiphenyl co-treated with 2,2',3',4,4',5-hexachlorobiphenyl co-treated with 2,4,5,2',4',5'-hexachlorobiphenyl co-treated with PCB 180] results in decreased expression of ICE2 mRNA (PMID 25510870)
- [2,4,4'-trichlorobiphenyl co-treated with 2,5,2',5'-tetrachlorobiphenyl co-treated with 2,4,5,2',5'-pentachlorobiphenyl co-treated with 2,2',3',4,4',5-hexachlorobiphenyl co-treated with 2,4,5,2',4',5'-hexachlorobiphenyl co-treated with PCB 180] results in decreased expression of IFIH1 mRNA (PMID 25510870)
- [2,4,4'-trichlorobiphenyl co-treated with 2,5,2',5'-tetrachlorobiphenyl co-treated with 2,4,5,2',5'-pentachlorobiphenyl co-treated with 2,2',3',4,4',5-hexachlorobiphenyl co-treated with 2,4,5,2',4',5'-hexachlorobiphenyl co-treated with PCB 180] results in decreased expression of IFNA13 mRNA (PMID 25510870)
- [2,4,4'-trichlorobiphenyl co-treated with 2,5,2',5'-tetrachlorobiphenyl co-treated with 2,4,5,2',5'-pentachlorobiphenyl co-treated with 2,2',3',4,4',5-hexachlorobiphenyl co-treated with 2,4,5,2',4',5'-hexachlorobiphenyl co-treated with PCB 180] results in decreased expression of IFT88OS mRNA (PMID 25510870)
- [2,4,4'-trichlorobiphenyl co-treated with 2,5,2',5'-tetrachlorobiphenyl co-treated with 2,4,5,2',5'-pentachlorobiphenyl co-treated with 2,2',3',4,4',5-hexachlorobiphenyl co-treated with 2,4,5,2',4',5'-hexachlorobiphenyl co-treated with PCB 180] results in increased expression of IGF1OS mRNA (PMID 25510870)
- [2,4,4'-trichlorobiphenyl co-treated with 2,5,2',5'-tetrachlorobiphenyl co-treated with 2,4,5,2',5'-pentachlorobiphenyl co-treated with 2,2',3',4,4',5-hexachlorobiphenyl co-treated with 2,4,5,2',4',5'-hexachlorobiphenyl co-treated with PCB 180] results in increased expression of IGFBPL1 mRNA (PMID 25510870)
- [2,4,4'-trichlorobiphenyl co-treated with 2,5,2',5'-tetrachlorobiphenyl co-treated with 2,4,5,2',5'-pentachlorobiphenyl co-treated with 2,2',3',4,4',5-hexachlorobiphenyl co-treated with 2,4,5,2',4',5'-hexachlorobiphenyl co-treated with PCB 180] results in decreased expression of IGKV6-20 mRNA (PMID 25510870)
- [2,4,4'-trichlorobiphenyl co-treated with 2,5,2',5'-tetrachlorobiphenyl co-treated with 2,4,5,2',5'-pentachlorobiphenyl co-treated with 2,2',3',4,4',5-hexachlorobiphenyl co-treated with 2,4,5,2',4',5'-hexachlorobiphenyl co-treated with PCB 180] results in increased expression of IGSF10 mRNA (PMID 25510870)
- [2,4,4'-trichlorobiphenyl co-treated with 2,5,2',5'-tetrachlorobiphenyl co-treated with 2,4,5,2',5'-pentachlorobiphenyl co-treated with 2,2',3',4,4',5-hexachlorobiphenyl co-treated with 2,4,5,2',4',5'-hexachlorobiphenyl co-treated with PCB 180] results in increased expression of IGSF9 mRNA (PMID 25510870)
- [2,4,4'-trichlorobiphenyl co-treated with 2,5,2',5'-tetrachlorobiphenyl co-treated with 2,4,5,2',5'-pentachlorobiphenyl co-treated with 2,2',3',4,4',5-hexachlorobiphenyl co-treated with 2,4,5,2',4',5'-hexachlorobiphenyl co-treated with PCB 180] results in decreased expression of IGSF9B mRNA (PMID 25510870)
- [2,4,4'-trichlorobiphenyl co-treated with 2,5,2',5'-tetrachlorobiphenyl co-treated with 2,4,5,2',5'-pentachlorobiphenyl co-treated with 2,2',3',4,4',5-hexachlorobiphenyl co-treated with 2,4,5,2',4',5'-hexachlorobiphenyl co-treated with PCB 180] results in decreased expression of IL17D mRNA (PMID 25510870)
- [2,4,4'-trichlorobiphenyl co-treated with 2,5,2',5'-tetrachlorobiphenyl co-treated with 2,4,5,2',5'-pentachlorobiphenyl co-treated with 2,2',3',4,4',5-hexachlorobiphenyl co-treated with 2,4,5,2',4',5'-hexachlorobiphenyl co-treated with PCB 180] results in decreased expression of IL17RB mRNA (PMID 25510870)
- [2,4,4'-trichlorobiphenyl co-treated with 2,5,2',5'-tetrachlorobiphenyl co-treated with 2,4,5,2',5'-pentachlorobiphenyl co-treated with 2,2',3',4,4',5-hexachlorobiphenyl co-treated with 2,4,5,2',4',5'-hexachlorobiphenyl co-treated with PCB 180] results in decreased expression of IL1RAPL1 mRNA (PMID 25510870)
- [2,4,4'-trichlorobiphenyl co-treated with 2,5,2',5'-tetrachlorobiphenyl co-treated with 2,4,5,2',5'-pentachlorobiphenyl co-treated with 2,2',3',4,4',5-hexachlorobiphenyl co-treated with 2,4,5,2',4',5'-hexachlorobiphenyl co-treated with PCB 180] results in decreased expression of IL23A mRNA (PMID 25510870)
- [2,4,4'-trichlorobiphenyl co-treated with 2,5,2',5'-tetrachlorobiphenyl co-treated with 2,4,5,2',5'-pentachlorobiphenyl co-treated with 2,2',3',4,4',5-hexachlorobiphenyl co-treated with 2,4,5,2',4',5'-hexachlorobiphenyl co-treated with PCB 180] results in increased expression of IL2RA mRNA (PMID 25510870)
- [2,4,4'-trichlorobiphenyl co-treated with 2,5,2',5'-tetrachlorobiphenyl co-treated with 2,4,5,2',5'-pentachlorobiphenyl co-treated with 2,2',3',4,4',5-hexachlorobiphenyl co-treated with 2,4,5,2',4',5'-hexachlorobiphenyl co-treated with PCB 180] results in increased expression of IL2RB mRNA (PMID 25510870)
- [2,4,4'-trichlorobiphenyl co-treated with 2,5,2',5'-tetrachlorobiphenyl co-treated with 2,4,5,2',5'-pentachlorobiphenyl co-treated with 2,2',3',4,4',5-hexachlorobiphenyl co-treated with 2,4,5,2',4',5'-hexachlorobiphenyl co-treated with PCB 180] results in decreased expression of IL4RA mRNA (PMID 25510870)
- [2,4,5,2',4',5'-hexachlorobiphenyl co-treated with PCB 180 co-treated with 2,4,5,2',5'-pentachlorobiphenyl] inhibits the reaction [Lipopolysaccharides results in increased expression of IL6 mRNA] (PMID 26141388)
- [2,4,5,2',4',5'-hexachlorobiphenyl co-treated with PCB 180 co-treated with 2,4,5,2',5'-pentachlorobiphenyl] inhibits the reaction [Lipopolysaccharides results in increased secretion of IL6 protein] (PMID 26141388)
- [2,4,5,2',4',5'-hexachlorobiphenyl co-treated with PCB 180] inhibits the reaction [Lipopolysaccharides results in increased expression of IL6 mRNA] (PMID 26141388)
- [2,4,5,2',4',5'-hexachlorobiphenyl co-treated with PCB 180] inhibits the reaction [Lipopolysaccharides results in increased secretion of IL6 protein] (PMID 26141388)
- [2,4,5,2',4',5'-hexachlorobiphenyl co-treated with PCB 180] results in increased expression of IL6 mRNA (PMID 24978599)
- [2,4,5,2',5'-pentachlorobiphenyl co-treated with 2,4,5,2',4',5'-hexachlorobiphenyl co-treated with PCB 180] results in increased expression of IL6 mRNA (PMID 24978599)
- [2,4,5,2',5'-pentachlorobiphenyl co-treated with PCB 180] inhibits the reaction [Lipopolysaccharides results in increased expression of IL6 mRNA] (PMID 26141388)
- [2,4,5,2',5'-pentachlorobiphenyl co-treated with PCB 180] inhibits the reaction [Lipopolysaccharides results in increased secretion of IL6 protein] (PMID 26141388)
- PCB 180 inhibits the reaction [Lipopolysaccharides results in increased expression of IL6 mRNA] (PMID 26141388)
- PCB 180 inhibits the reaction [Lipopolysaccharides results in increased secretion of IL6 protein] (PMID 26141388)
- [2,4,4'-trichlorobiphenyl co-treated with 2,5,2',5'-tetrachlorobiphenyl co-treated with 2,4,5,2',5'-pentachlorobiphenyl co-treated with 2,2',3',4,4',5-hexachlorobiphenyl co-treated with 2,4,5,2',4',5'-hexachlorobiphenyl co-treated with PCB 180] results in decreased expression of IL7 mRNA (PMID 25510870)
- [2,4,4'-trichlorobiphenyl co-treated with 2,5,2',5'-tetrachlorobiphenyl co-treated with 2,4,5,2',5'-pentachlorobiphenyl co-treated with 2,2',3',4,4',5-hexachlorobiphenyl co-treated with 2,4,5,2',4',5'-hexachlorobiphenyl co-treated with PCB 180] results in decreased expression of ILRUN mRNA (PMID 25510870)
- [2,4,4'-trichlorobiphenyl co-treated with 2,5,2',5'-tetrachlorobiphenyl co-treated with 2,4,5,2',5'-pentachlorobiphenyl co-treated with 2,2',3',4,4',5-hexachlorobiphenyl co-treated with 2,4,5,2',4',5'-hexachlorobiphenyl co-treated with PCB 180] results in increased expression of INCENP mRNA (PMID 25510870)
- [2,4,4'-trichlorobiphenyl co-treated with 2,5,2',5'-tetrachlorobiphenyl co-treated with 2,4,5,2',5'-pentachlorobiphenyl co-treated with 2,2',3',4,4',5-hexachlorobiphenyl co-treated with 2,4,5,2',4',5'-hexachlorobiphenyl co-treated with PCB 180] results in increased expression of ING5 mRNA (PMID 25510870)
- [2,4,4'-trichlorobiphenyl co-treated with 2,5,2',5'-tetrachlorobiphenyl co-treated with 2,4,5,2',5'-pentachlorobiphenyl co-treated with 2,2',3',4,4',5-hexachlorobiphenyl co-treated with 2,4,5,2',4',5'-hexachlorobiphenyl co-treated with PCB 180] results in decreased expression of INHBE mRNA (PMID 25510870)
- [2,4,4'-trichlorobiphenyl co-treated with 2,5,2',5'-tetrachlorobiphenyl co-treated with 2,4,5,2',5'-pentachlorobiphenyl co-treated with 2,2',3',4,4',5-hexachlorobiphenyl co-treated with 2,4,5,2',4',5'-hexachlorobiphenyl co-treated with PCB 180] results in increased expression of INO80D mRNA (PMID 25510870)
- [2,4,4'-trichlorobiphenyl co-treated with 2,5,2',5'-tetrachlorobiphenyl co-treated with 2,4,5,2',5'-pentachlorobiphenyl co-treated with 2,2',3',4,4',5-hexachlorobiphenyl co-treated with 2,4,5,2',4',5'-hexachlorobiphenyl co-treated with PCB 180] results in decreased expression of INPP4A mRNA (PMID 25510870)
- [2,4,4'-trichlorobiphenyl co-treated with 2,5,2',5'-tetrachlorobiphenyl co-treated with 2,4,5,2',5'-pentachlorobiphenyl co-treated with 2,2',3',4,4',5-hexachlorobiphenyl co-treated with 2,4,5,2',4',5'-hexachlorobiphenyl co-treated with PCB 180] results in decreased expression of INPP5A mRNA (PMID 25510870)
- [2,4,4'-trichlorobiphenyl co-treated with 2,5,2',5'-tetrachlorobiphenyl co-treated with 2,4,5,2',5'-pentachlorobiphenyl co-treated with 2,2',3',4,4',5-hexachlorobiphenyl co-treated with 2,4,5,2',4',5'-hexachlorobiphenyl co-treated with PCB 180] results in increased expression of INSM1 mRNA (PMID 25510870)
- [2,4,4'-trichlorobiphenyl co-treated with 2,5,2',5'-tetrachlorobiphenyl co-treated with 2,4,5,2',5'-pentachlorobiphenyl co-treated with 2,2',3',4,4',5-hexachlorobiphenyl co-treated with 2,4,5,2',4',5'-hexachlorobiphenyl co-treated with PCB 180] results in increased expression of INSM2 mRNA (PMID 25510870)
- [2,4,4'-trichlorobiphenyl co-treated with 2,5,2',5'-tetrachlorobiphenyl co-treated with 2,4,5,2',5'-pentachlorobiphenyl co-treated with 2,2',3',4,4',5-hexachlorobiphenyl co-treated with 2,4,5,2',4',5'-hexachlorobiphenyl co-treated with PCB 180] results in increased expression of INTS11 mRNA (PMID 25510870)
- [2,4,4'-trichlorobiphenyl co-treated with 2,5,2',5'-tetrachlorobiphenyl co-treated with 2,4,5,2',5'-pentachlorobiphenyl co-treated with 2,2',3',4,4',5-hexachlorobiphenyl co-treated with 2,4,5,2',4',5'-hexachlorobiphenyl co-treated with PCB 180] results in increased expression of INTS7 mRNA (PMID 25510870)
- [2,4,4'-trichlorobiphenyl co-treated with 2,5,2',5'-tetrachlorobiphenyl co-treated with 2,4,5,2',5'-pentachlorobiphenyl co-treated with 2,2',3',4,4',5-hexachlorobiphenyl co-treated with 2,4,5,2',4',5'-hexachlorobiphenyl co-treated with PCB 180] results in increased expression of INTU mRNA (PMID 25510870)
- [2,4,4'-trichlorobiphenyl co-treated with 2,5,2',5'-tetrachlorobiphenyl co-treated with 2,4,5,2',5'-pentachlorobiphenyl co-treated with 2,2',3',4,4',5-hexachlorobiphenyl co-treated with 2,4,5,2',4',5'-hexachlorobiphenyl co-treated with PCB 180] results in decreased expression of IPCEF1 mRNA (PMID 25510870)
- [2,4,4'-trichlorobiphenyl co-treated with 2,5,2',5'-tetrachlorobiphenyl co-treated with 2,4,5,2',5'-pentachlorobiphenyl co-treated with 2,2',3',4,4',5-hexachlorobiphenyl co-treated with 2,4,5,2',4',5'-hexachlorobiphenyl co-treated with PCB 180] results in decreased expression of IPW mRNA (PMID 25510870)
- [2,4,4'-trichlorobiphenyl co-treated with 2,5,2',5'-tetrachlorobiphenyl co-treated with 2,4,5,2',5'-pentachlorobiphenyl co-treated with 2,2',3',4,4',5-hexachlorobiphenyl co-treated with 2,4,5,2',4',5'-hexachlorobiphenyl co-treated with PCB 180] results in increased expression of IQGAP3 mRNA (PMID 25510870)
- [2,4,4'-trichlorobiphenyl co-treated with 2,5,2',5'-tetrachlorobiphenyl co-treated with 2,4,5,2',5'-pentachlorobiphenyl co-treated with 2,2',3',4,4',5-hexachlorobiphenyl co-treated with 2,4,5,2',4',5'-hexachlorobiphenyl co-treated with PCB 180] results in decreased expression of IQSEC3 mRNA (PMID 25510870)
- [2,4,4'-trichlorobiphenyl co-treated with 2,5,2',5'-tetrachlorobiphenyl co-treated with 2,4,5,2',5'-pentachlorobiphenyl co-treated with 2,2',3',4,4',5-hexachlorobiphenyl co-treated with 2,4,5,2',4',5'-hexachlorobiphenyl co-treated with PCB 180] results in decreased expression of IRAG1 mRNA (PMID 25510870)
- [2,4,4'-trichlorobiphenyl co-treated with 2,5,2',5'-tetrachlorobiphenyl co-treated with 2,4,5,2',5'-pentachlorobiphenyl co-treated with 2,2',3',4,4',5-hexachlorobiphenyl co-treated with 2,4,5,2',4',5'-hexachlorobiphenyl co-treated with PCB 180] results in decreased expression of IRAK2 mRNA (PMID 25510870)
- [2,4,4'-trichlorobiphenyl co-treated with 2,5,2',5'-tetrachlorobiphenyl co-treated with 2,4,5,2',5'-pentachlorobiphenyl co-treated with 2,2',3',4,4',5-hexachlorobiphenyl co-treated with 2,4,5,2',4',5'-hexachlorobiphenyl co-treated with PCB 180] results in decreased expression of IRS3 mRNA (PMID 25510870)
